Organism: Koribacter versatilis (strain Ellin345)

Sub-pathway: UDP from UMP (UMPK route)
Step 1 of 1: Uridylate kinase, gene pyrH (Acid345_0259), UniProt Q1IV36, EC 2.7.4.22
  UMP + ATP = UDP + ADP [RHEA:24400]
  Regulation: Allosterically activated by GTP. Inhibited by UTP.
  Location: Cytoplasm
  Evidence for the pathway: by sequence model

Sub-pathway: CTP from UDP
Step 2 of 2: CTP synthase, gene pyrG (Acid345_3670), UniProt Q1IKC9, EC 6.3.4.2
  UTP + L-glutamine + ATP + H2O = CTP + L-glutamate + ADP + phosphate + 2 H(+) [RHEA:26426]
  L-glutamine + H2O = L-glutamate + NH4(+) [RHEA:15889]
  UTP + NH4(+) + ATP = CTP + ADP + phosphate + 2 H(+) [RHEA:16597]
  Regulation: Allosterically activated by GTP, when glutamine is the substrate; GTP has no effect on the reaction when ammonia is the substrate. The allosteric effector GTP functions by stabilizing the protein conformation that binds the tetrahedral intermediate(s) formed during glutamine hydrolysis. Inhibited by the product CTP, via allosteric rather than competitive inhibition.
  Evidence for the pathway: by sequence model

Pathway: CTP biosynthesis via de novo pathway (pyrimidine metabolism) in Koribacter versatilis (strain Ellin345).
